RHEA:17329: (+)-borneol dehydrogenase

Enzyme classification: EC 1.1.1.198, (+)-borneol dehydrogenase
Equation: (1R,2S,4R)-borneol + NAD(+) = (1R,4R)-camphor + NADH + H(+)
Left side:
- (1R,2S,4R)-borneol [(+)-borneol]: CHEBI:15393; formula C10H18O, charge 0; SMILES CC1(C)[C@@H]2CC[C@@]1(C)[C@@H](O)C2
- NAD(+) [NAD(1−)]: CHEBI:57540; formula C21H26N7O14P2, charge -1; SMILES NC(=O)c1ccc[n+]([C@@H]2O[C@H](COP(=O)([O-])OP(=O)([O-])OC[C@H]3O[C@@H](n4cnc5c(N)ncnc54)[C@H](O)[C@@H]3O)[C@@H](O)[C@H]2O)c1
Right side:
- (1R,4R)-camphor [(R)-camphor]: CHEBI:15396; formula C10H16O, charge 0; SMILES CC1(C)[C@@H]2CC[C@@]1(C)C(=O)C2
- NADH [NADH(2−)]: CHEBI:57945; formula C21H27N7O14P2, charge -2; SMILES NC(=O)C1=CN([C@@H]2O[C@H](COP(=O)([O-])OP(=O)([O-])OC[C@H]3O[C@@H](n4cnc5c(N)ncnc54)[C@H](O)[C@@H]3O)[C@@H](O)[C@H]2O)C=CC1
- H(+) [hydron]: CHEBI:15378; formula H, charge 1; SMILES [H+]
Reaction SMILES (left to right): CC1(C)[C@@H]2CC[C@@]1(C)[C@@H](O)C2.NC(=O)C1=CC=C[N+]([C@@H]2O[C@H](COP(=O)([O-])OP(=O)([O-])OC[C@H]3O[C@@H](N4C=NC5=C4N=CN=C5N)[C@H](O)[C@@H]3O)[C@@H](O)[C@H]2O)=C1>>CC1(C)[C@@H]2CC[C@@]1(C)C(=O)C2.NC(=O)C1=CN([C@@H]2O[C@H](COP(=O)([O-])OP(=O)([O-])OC[C@H]3O[C@@H](N4C=NC5=C4N=CN=C5N)[C@H](O)[C@@H]3O)[C@@H](O)[C@H]2O)C=CC1.[H+]
Status: approved, chemically balanced.
Gene Ontology function: GO:0047500 (+)-borneol dehydrogenase activity
Cross-references: MetaCyc %2b-BORNEOL-DEHYDROGENASE-RXN; KEGG R02944
Specific form of: borneol + NAD(+) = camphor + NADH + H(+) (RHEA:68828)

Enzymes curated in Swiss-Prot (2 proteins, 1 organisms):
- Salvia officinalis (Sage): BDH1, (+)-borneol dehydrogenase 1 (A0A8F5SIS3; physiological direction left-to-right; experimental; PMID:31927319); BDH2, (+)-borneol dehydrogenase 2 (A0A8F5XX49; physiological direction left-to-right; experimental; PMID:31927319)

Literature: PMID:31927319, PMID:3310901, PMID:677891
